Data on one enzyme class from the literature (BRENDA) (part 2 of 6)
Reaction: S-adenosyl-L-methionine + DNA containing cytosine = S-adenosyl-L-homocysteine + DNA containing 5-methylcytosine
IC50 in Homo sapiens: 0.0029 mM for 2-amino-4-([[(2S,3S,4R,5R)-5-(6-amino-2-chloro-9H-purin-9-yl)-3,4-dihydroxytetrahydrofuran-2-yl]methyl]sulfanyl)butanoic acid (isoform DNMT1, in 50 mM Tris-HCl pH 7.6, 5% (v/v) glycerol, 1 mM EDTA, 0.1 mg/ml bovine serum albumin, 1 mM dithiothreitol, at 37°C) [Saavedra 2009]; 0.003 mM for S-(8-azaadenosyl)-L-homocysteine (isoform DNMT3b2, in 50 mM Tris-HCl pH 7.6, 5% (v/v) glycerol, 1 mM EDTA, 0.1 mg/ml bovine serum albumin, 1 mM dithiothreitol, at 37°C) [Saavedra 2009]; 0.0036 mM for S-(N-(pyridin-4-ylmethyl)adenosyl)-L-homocysteine (isoform DNMT3b2, in 50 mM Tris-HCl pH 7.6, 5% (v/v) glycerol, 1 mM EDTA, 0.1 mg/ml bovine serum albumin, 1 mM dithiothreitol, at 37°C) [Saavedra 2009]; 0.0054 mM for S-(N-(2-biphenyl-4-ylethyl)adenosyl)-L-homocysteine (isoform DNMT1, in 50 mM Tris-HCl pH 7.6, 5% (v/v) glycerol, 1 mM EDTA, 0.1 mg/ml bovine serum albumin, 1 mM dithiothreitol, at 37°C) [Saavedra 2009]; 0.006 mM for 2-amino-4-([[(2S,3S,4R,5R)-5-(6-amino-2-methyl-9H-purin-9-yl)-3,4-dihydroxytetrahydrofuran-2-yl]methyl]sulfanyl)butanoic acid (isoform DNMT1, in 50 mM Tris-HCl pH 7.6, 5% (v/v) glycerol, 1 mM EDTA, 0.1 mg/ml bovine serum albumin, 1 mM dithiothreitol, at 37°C) [Saavedra 2009]; 0.0067 mM for S-(N-(2-biphenyl-4-ylethyl)-2-chloroadenosyl)-L-homocysteine (isoform DNMT1, in 50 mM Tris-HCl pH 7.6, 5% (v/v) glycerol, 1 mM EDTA, 0.1 mg/ml bovine serum albumin, 1 mM dithiothreitol, at 37°C) [Saavedra 2009]; 0.0068 mM for S-(3-deazaadenosyl)-L-homocysteine (isoform DNMT3b2, in 50 mM Tris-HCl pH 7.6, 5% (v/v) glycerol, 1 mM EDTA, 0.1 mg/ml bovine serum albumin, 1 mM dithiothreitol, at 37°C) [Saavedra 2009]; 0.0068 mM for 2-amino-4-([[(2S,3S,4R,5R)-5-(6-amino-2-fluoro-9H-purin-9-yl)-3,4-dihydroxytetrahydrofuran-2-yl]methyl]sulfanyl)butanoic acid (isoform DNMT3b2, in 50 mM Tris-HCl pH 7.6, 5% (v/v) glycerol, 1 mM EDTA, 0.1 mg/ml bovine serum albumin, 1 mM dithiothreitol, at 37°C) [Saavedra 2009]; 0.0074 mM for S-(N-phenylpropyladenosyl)-L-homocysteine (isoform DNMT1, in 50 mM Tris-HCl pH 7.6, 5% (v/v) glycerol, 1 mM EDTA, 0.1 mg/ml bovine serum albumin, 1 mM dithiothreitol, at 37°C) [Saavedra 2009]; 0.008 mM for 8-aza-S-adenosyl-L-homocysteine (isoform DNMT1, in 50 mM Tris-HCl pH 7.6, 5% (v/v) glycerol, 1 mM EDTA, 0.1 mg/ml bovine serum albumin, 1 mM dithiothreitol, at 37°C) [Saavedra 2009]; 0.018 mM for S-(N-(3,5-dimethoxybenzyl)adenosyl)-L-homocysteine (isoform DNMT1, in 50 mM Tris-HCl pH 7.6, 5% (v/v) glycerol, 1 mM EDTA, 0.1 mg/ml bovine serum albumin, 1 mM dithiothreitol, at 37°C) [Saavedra 2009]
IC50 in Homo sapiens: 0.021 mM for 2-amino-4-([[(2S,3S,4R,5R)-5-(6-amino-2-iodo-9H-purin-9-yl)-3,4-dihydroxytetrahydrofuran-2-yl]methyl]sulfanyl)butanoic acid (isoform DNMT1, in 50 mM Tris-HCl pH 7.6, 5% (v/v) glycerol, 1 mM EDTA, 0.1 mg/ml bovine serum albumin, 1 mM dithiothreitol, at 37°C) [Saavedra 2009]; 0.022 mM for S-(N-(pyridin-4-ylmethyl)adenosyl)-L-homocysteine (isoform DNMT1, in 50 mM Tris-HCl pH 7.6, 5% (v/v) glycerol, 1 mM EDTA, 0.1 mg/ml bovine serum albumin, 1 mM dithiothreitol, at 37°C) [Saavedra 2009]; 0.027 mM for S-(N-phenylethyladenosyl)-L-homocysteine (isoform DNMT1, in 50 mM Tris-HCl pH 7.6, 5% (v/v) glycerol, 1 mM EDTA, 0.1 mg/ml bovine serum albumin, 1 mM dithiothreitol, at 37°C) [Saavedra 2009]; 0.028 mM for S-nebularinehomocysteine (isoform DNMT3b2, in 50 mM Tris-HCl pH 7.6, 5% (v/v) glycerol, 1 mM EDTA, 0.1 mg/ml bovine serum albumin, 1 mM dithiothreitol, at 37°C) [Saavedra 2009]; 0.029 mM for S-(N-(2-biphenyl-4-ylethyl)-2-chloroadenosyl)-L-homocysteine (isoform DNMT3b2, in 50 mM Tris-HCl pH 7.6, 5% (v/v) glycerol, 1 mM EDTA, 0.1 mg/ml bovine serum albumin, 1 mM dithiothreitol, at 37°C) [Saavedra 2009]; 0.045 mM for 3-deaza-S-adenosyl-L-homocysteine (isoform DNMT1, in 50 mM Tris-HCl pH 7.6, 5% (v/v) glycerol, 1 mM EDTA, 0.1 mg/ml bovine serum albumin, 1 mM dithiothreitol, at 37°C) [Saavedra 2009]; 0.045 mM for 1-deaza-S-adenosyl-L-homocysteine (isoform DNMT1, in 50 mM Tris-HCl pH 7.6, 5% (v/v) glycerol, 1 mM EDTA, 0.1 mg/ml bovine serum albumin, 1 mM dithiothreitol, at 37°C) [Saavedra 2009]; 0.045 mM for S-(1-deazaadenosyl)-L-homocysteine (isoform DNMT3b2, in 50 mM Tris-HCl pH 7.6, 5% (v/v) glycerol, 1 mM EDTA, 0.1 mg/ml bovine serum albumin, 1 mM dithiothreitol, at 37°C) [Saavedra 2009]; 0.0572 mM for 2-amino-4-([[(2S,3S,4R,5R)-5-(6-amino-2-chloro-9H-purin-9-yl)-3,4-dihydroxytetrahydrofuran-2-yl]methyl]sulfanyl)butanoic acid (isoform DNMT3b2, in 50 mM Tris-HCl pH 7.6, 5% (v/v) glycerol, 1 mM EDTA, 0.1 mg/ml bovine serum albumin, 1 mM dithiothreitol, at 37°C) [Saavedra 2009]; 0.061 mM for S-(N-benzyladenosyl)-L-homocysteine (isoform DNMT1, in 50 mM Tris-HCl pH 7.6, 5% (v/v) glycerol, 1 mM EDTA, 0.1 mg/ml bovine serum albumin, 1 mM dithiothreitol, at 37°C) [Saavedra 2009]; 0.075 mM for 2-amino-4-([[(2S,3S,4R,5R)-5-(6-amino-2-methoxy-9H-purin-9-yl)-3,4-dihydroxytetrahydrofuran-2-yl]methyl]sulfanyl)butanoic acid (isoform DNMT1, in 50 mM Tris-HCl pH 7.6, 5% (v/v) glycerol, 1 mM EDTA, 0.1 mg/ml bovine serum albumin, 1 mM dithiothreitol, at 37°C) [Saavedra 2009]
IC50 in Homo sapiens: 0.154 mM for S-(N-phenyladenosyl)-L-homocysteine (isoform DNMT1, in 50 mM Tris-HCl pH 7.6, 5% (v/v) glycerol, 1 mM EDTA, 0.1 mg/ml bovine serum albumin, 1 mM dithiothreitol, at 37°C) [Saavedra 2009]; 0.216 mM for 2-amino-4-[([(2S,3S,4R,5R)-5-[6-amino-2-(methylsulfanyl)-9H-purin-9-yl]-3,4-dihydroxytetrahydrofuran-2-yl]methyl)sulfanyl]butanoic acid (isoform DNMT1, in 50 mM Tris-HCl pH 7.6, 5% (v/v) glycerol, 1 mM EDTA, 0.1 mg/ml bovine serum albumin, 1 mM dithiothreitol, at 37°C) [Saavedra 2009]; 0.256 mM for 2-amino-4-([[(2S,3S,4R,5R)-5-(6-amino-2-iodo-9H-purin-9-yl)-3,4-dihydroxytetrahydrofuran-2-yl]methyl]sulfanyl)butanoic acid (isoform DNMT3b2, in 50 mM Tris-HCl pH 7.6, 5% (v/v) glycerol, 1 mM EDTA, 0.1 mg/ml bovine serum albumin, 1 mM dithiothreitol, at 37°C) [Saavedra 2009]; 0.3 mM for S-nebularinehomocysteine (isoform DNMT1, in 50 mM Tris-HCl pH 7.6, 5% (v/v) glycerol, 1 mM EDTA, 0.1 mg/ml bovine serum albumin, 1 mM dithiothreitol, at 37°C) [Saavedra 2009]; 0.5 mM for 2-amino-4-[([(2S,3S,4R,5R)-5-[6-amino-2-(methylsulfanyl)-9H-purin-9-yl]-3,4-dihydroxytetrahydrofuran-2-yl]methyl)sulfanyl]butanoic acid (isoform DNMT3b2, in 50 mM Tris-HCl pH 7.6, 5% (v/v) glycerol, 1 mM EDTA, 0.1 mg/ml bovine serum albumin, 1 mM dithiothreitol, at 37°C) [Saavedra 2009]; 1 mM for S-inosinylhomocysteine (IC50 above 1 mM, isoform DNMT1, in 50 mM Tris-HCl pH 7.6, 5% (v/v) glycerol, 1 mM EDTA, 0.1 mg/ml bovine serum albumin, 1 mM dithiothreitol, at 37°C) [Saavedra 2009]; 1 mM for S-inosinylhomocysteine (IC50 above 1 mM, isoform DNMT3b2, in 50 mM Tris-HCl pH 7.6, 5% (v/v) glycerol, 1 mM EDTA, 0.1 mg/ml bovine serum albumin, 1 mM dithiothreitol, at 37°C) [Saavedra 2009]; 0.017 mM for NSC 14778 (isozyme Dnmt3b) [Kuck 2009]; 0.092 mM for NSC 14778 (isozyme Dnmt1) [Kuck 2009]
KM in Homo sapiens: 0.00325 mM for S-adenosyl-L-methionine [Roy 1975]; 0.086 mM for Micrococcus luteus DNA containing cytosine [Roy 1975]; 0.004 mM for S-adenosyl-L-methionine [Pfeifer 1983]; 0.0077 mM for native Micrococcus lysodeikticus DNA containing cytosine [Pfeifer 1983]; 0.015 mM for P815 DNA containing cytosine [Pfeifer 1983]; 0.0005 mM for poly(dI-dC)*poly(dI-dC) [Pradhan 1999]; 0.0072 mM for S-adenosyl-L-methionine [Pradhan 1999]; 0.0001 mM for (CGG*CCG)73 [Bacolla 2001]; 0.0007 mM for poly(dI-dC)*poly(dI-dC) [Bacolla 2001]; 0.0008 mM for (CGG*CCG)12 [Bacolla 2001]; 0.003 mM for relaxed circular pRW 3602 DNA containing cytosine [Bacolla 2001]; 0.004 mM for S-adenosyl-L-methionine (reaction with (CGGCCG)12) [Bacolla 2001]; 0.006 mM for S-adenosyl-L-methionine (reaction with relaxed circular pRW3602) [Bacolla 2001]; 0.007 mM for S-adenosyl-L-methionine (reaction with linear pRW3602) [Bacolla 2001]; 0.009 mM for S-adenosyl-L-methionine (reaction with poly(dI-dC)*poly(dI-dC)) [Bacolla 2001]; 0.011 mM for S-adenosyl-L-methionine (reaction with pRW3602, supercoiled) [Bacolla 2001]; 0.014 mM for S-adenosyl-L-methionine (reaction with (CGG*CCG)73) [Bacolla 2001]; 0.02 mM for linear pRW 3602 DNA containing cytosine [Bacolla 2001]; 0.023 mM for supercoiled pRW 3602 DNA containing cytosine [Bacolla 2001]; 0.041 mM for DNA [Robertson 2004]; 0.092 mM for DNA [Robertson 2004]; 0.52 mM for mononucleosomal DNA containing cytosine [Robertson 2004]; 1.4 mM for mononucleosomal DNA containing cytosine [Robertson 2004]; 0.0005 mM for poly-(dI-dC)/poly(dI-dC) (mutant enzyme K284A/K285A) [Pradhan 2003]; 0.00056 mM for poly-(dI-dC)/poly(dI-dC) (wild-type enzyme) [Pradhan 2003]; 0.00082 mM for poly-(dI-dC)/poly(dI-dC) (mutant enzyme H286A/R287A) [Pradhan 2003]; 0.0034 mM for S-adenosyl-L-methionine (mutant enzyme H286A/R287A) [Pradhan 2003]; 0.0072 mM for S-adenosyl-L-methionine (wild-type enzyme) [Pradhan 2003]; 0.0092 mM for S-adenosyl-L-methionine (mutant enzyme K284A/K285A) [Pradhan 2003]; Michaelis-Menten kinetics, Dnmt1 allosteric regulation mechanism, modelling, overview [Svedruzic 2008]
kcat in Homo sapiens: 0.0511 s-1 for poly(dI-dC)poly(dI-dC) [Pradhan 1999]; 0.00055 s-1 for (CGG*CCG)73 [Bacolla 2001]; 0.00055 s-1 for relaxed circular pRW 3602 DNA containing cytosine [Bacolla 2001]; 0.00167 s-1 for linear pRW 3602 DNA containing cytosine [Bacolla 2001]; 0.00278 s-1 for supercoiled pRW 3602 DNA containing cytosine [Bacolla 2001]; 0.00305 s-1 for (CGG*CGG)12 [Bacolla 2001]; 0.145 s-1 for poly(dI-dC)*poly(dI-dC) [Bacolla 2001]; 0.013 s-1 for S-adenosyl-L-methionine (mutant enzyme H286A/R287A) [Pradhan 2003]; 0.013 s-1 for poly-(dI-dC)/poly(dI-dC) (mutant enzyme H286A/R287A) [Pradhan 2003]; 0.03 s-1 for S-adenosyl-L-methionine (mutant enzyme K284A/K285A) [Pradhan 2003]; 0.03 s-1 for poly-(dI-dC)/poly(dI-dC) (mutant enzyme K284A/K285A) [Pradhan 2003]; 0.058 s-1 for S-adenosyl-L-methionine (wild-type enzyme) [Pradhan 2003]; 0.058 s-1 for poly-(dI-dC)/poly(dI-dC) (wild-type enzyme) [Pradhan 2003]
Specific activity in Homo sapiens: 0.000013 µmol/min/mg [Roy 1975]; 0.00115 µmol/min/mg [Pfeifer 1985]; 0.0000166 µmol/min/mg [Pfeifer 1983]
Function in Homo sapiens: physiological function (the enzyme activity is involved in the epigenetic pathway of gene regulation) [Wang 2009]; metabolism both DNMT3A and DNMT3B are involved in de novo DNA methylation [Ooi 2008]; physiological function (DNMT1 is required to maintain global methylation after DNA replication has taken place) [Balada 2008]; physiological function while DNMT3a is mostly involved in de novo methylation, DNMT1 acts as a maintenance methyltransferase [Cavalieri Gomes 2009]; physiological function (BPDE recruits DNMT3A to methylate the RAR-beta2 gene promoter and thus silence its gene expression, which in turn, may contribute to the malignant transformation of esophageal epithelial cells) [Ye 2010b]; physiological function (endogenous DNMT1 copurifies with inhibitory ncRNAs. miRNAs bind directly to DNMT1 with high affinity, leading to inhibition of DNMT1 enzyme activity. Exogenous miR-155-5p in cells induces aberrant DNA methylation of the genome) [Zhang 2015]
Localisation in Homo sapiens: nucleus [Roy 1975, Pradhan 2008, Kuck 2009, Ooi 2008, Singh 2009, Svedruzic 2008, Balada 2008]; cytoplasm subcellular localization of DNMT1 can be altered by the addition of IL-6, increasing the rate of nuclear translocation of the enzyme from the cytosolic compartment. The mechanism of nuclear translocation of DNMT1 is greatly enhanced by phosphorylation of the DNMT1 nuclear localization signal (NLS) by PKB/AKT kinase [Hodge 2008]; nucleus subcellular localization of DNMT1 can be altered by the addition of IL-6, increasing the rate of nuclear translocation of the enzyme from the cytosolic compartment. The mechanism of nuclear translocation of DNMT1 is greatly enhanced by phosphorylation of the DNMT1 nuclear localization signal (NLS) by PKB/AKT kinase [Hodge 2008]; cytoplasm DNMT1 [Cavalieri Gomes 2009]; nucleus DNMT1 and DNMT3a [Cavalieri Gomes 2009]
Source tissue in Homo sapiens: HeLa cell [Roy 1975, Geiman 2004, Ooi 2008]; placenta [Pfeifer 1985, McIntosh 1985, Laayoun 1995]; placenta (soft tissue of) [Pfeifer 1983]; HT-29 cell (colon cancer) [Fang 2003]; KYSE-150 cell (esophageal cancer) [Fang 2003]; PC-3 cell (prostate cancer) [Fang 2003]; lung fibroblast (neoplastically-transformed) [Casillas 2003]; WI-38 cell [Casillas 2003]; TK-6 cell (B lymphoblast cell line containing wild-type p53. The interaction between p53 and DNMT1 controls DNA methylation of the p16ink4A promoter that consequently reduces the level of the p16ink4A) [Guo 2008]; WTK-1 cell (B lymphoblast cell line with mutant p53. Mutant p53 loses its ability to suppress DNMT1 expression, and thus enhances methylation levels of the p16ink4A promoter and subsequently down-regulates p16ink4A protein) [Guo 2008]; JURKAT cell [Wang 2009]; RKO cell a human colorectal carcinoma cell line [Ooi 2008]; cell culture [Svedruzic 2008]; DNMT1 is constitutively expressed [Balada 2008]; T-lymphocyte (CD4+, ranscript levels of DNA methyltransferases DNMT1, DNMT3A and DNMT3B in CD4+ T cells from patients with systemic lupus erythematosus, an autoimmune disease with CD4+ T cells with hypomethylated DNA. It is possible that patients are reacting indirectly to an underlying DNA hypomethylation status by increasing the mRNA levels of DNA methyltransferases when the disease is definitely active, overview) [Balada 2008]; DNMTs are overexpressed in tumorigenic cell lines and in a few types of human neoplasms [Cavalieri Gomes 2009]; salivary gland immunohistochemical analysis [Cavalieri Gomes 2009]; salivary gland cancer cell pleomorphic adenoma, adenoid cystic carcinoma, mucoepidermoid carcinoma and polymorphous low-grade adenocarcinoma of lower lip, buccal mucosa, mandible, tongue, floor, or palate. Positive nuclear and cytoplasmic labeling for DNMT1 occurs in all samples, positive nuclear labeling for DNMT3a occurs only in few neoplasms: 1 pleomorphic adenoma, 2 adenoid cystic carcinoma and 1 mucoepidermoid cases, immunohistochemical [Cavalieri Gomes 2009]; adenocarcinoma cell (cell line SKGT4) [Ye 2010b]; squamous cell carcinoma cell (cell lines TE-3 and TE-12) [Ye 2010b]
Post-translational modification in Homo sapiens: phosphoprotein IL-6 enhances the nuclear translocation of DNA cytosine-5-methyltransferase 1 (DNMT1) via phosphorylation of the nuclear localization sequence by the AKT kinase [Hodge 2008]
Variants in Homo sapiens: DELTA1-501 (no stimulation by methylated DNA) [Pradhan 2003]; DELTA1-540 (no stimulation by methylated DNA) [Pradhan 2003]; DELTA1-580 (no stimulation by methylated DNA) [Pradhan 2003]; H286A/R287A (allosteric activation by methylated DNA is reduced, 6.5 fold decrease in the ratio turnover number/Km-value compared to wild-type enzyme) [Pradhan 2003]; K284A/K285A (allosteric activation by methylated DNA is reduced, 1.7fold decrease in the ratio turnover number/Km-value compared to wild-type enzyme) [Pradhan 2003]; C667G zinc-finger-domain point mutation in the CXXC motif abolishes unmethylated DNA binding activity [Pradhan 2008]; C667G/C670G zinc-finger-domain point mutation in the CXXC motif abolishes unmethylated DNA binding activity [Pradhan 2008]; C670G zinc-finger-domain point mutation in the CXXC motif abolishes unmethylated DNA binding activity [Pradhan 2008]; construction of zinc-finger-domain point mutant and deletion mutant DNMT1 clones, CXXC deleted DNMT1, i.e. mutant DNMT1DELTACXXC and DNMT1 lacking the first 580 amino acids, i.e. DNMT1DELTA580. The latter prefers binding to unmethylated DNA instead of hemimethylated or fully methylated DNA like the wild-type enzyme. Deletion of CXXC domain in DNMT1 does not affect replication foci occupancy during DNA replication. A permanent cell line with DNMT1DELTACXXC displays partial loss of genomic methylation on rDNA loci, despite the presence of endogenous wild-type enzyme [Pradhan 2008]; DELAT1-501 (to accelerate the rate of DNMT1 with the hemimethylated substrate, the 501 amino acids at the N terminus are deleted. Truncated DNMT1 exhibits a 4fold increased kcat/Km as compared with the full-length enzyme and does not require allosteric activation by hemimethylated DNA) [Ye 2010a]
Subunits in Homo sapiens: More the conserved CXXC domain encompassing the amino terminus region of DNMT1 cooperates with the catalytic domain for DNA methyltransferase activity, and binds to unmethylated CpG [Pradhan 2008]; Dnmt1 molecular modeling, overview [Kuck 2009]; homology model for DNMT1 based on the template structures of the available comparable protein crystal structures, molecular dynamics, overview [Singh 2009]; Dnmt1 has a small catalytid C-terminal domain and a large regulatory domain at the N-terminal, the two domains are linked by 12 Gly-Lys repeats, structure, overview [Svedruzic 2008]
Molecular weight in Homo sapiens: 120000 Da (glycerol density gradient sedimentation) [Roy 1975]; 135000 Da (glycerol gradient centrifugation) [Pfeifer 1983]
pH optimum in Homo sapiens: 6.5 [Roy 1975]; 7-7.5 [Pfeifer 1983]; 8 (assay at) [Ye 2010a]
Temperature optimum in Homo sapiens: 37 assay at [Pradhan 2008]; assay carried out at room temperature [Ye 2010a]
Thermal stability in Homo sapiens: 37 °C (rather unstable) [Pfeifer 1985]; 65 °C (20 min, inactivation) [Wang 2009]
Stability in Homo sapiens: glycerol stabilizes [Roy 1975]
Storage in Homo sapiens: -70°C, stable for at least several weeks [Roy 1975]; -80°C, stable for at least 3 weeks [Pfeifer 1985]; -80°C, 30% glycerol, activity decays at a rate of about 15% in 2 weeks [Pfeifer 1983]; -80°C, little loss of activity after 4 weeks, significant loss of activity after 6 weeks [Pradhan 1999]
Cloning in Homo sapiens: expression of the enzyme by using a protein splicing fusion partner in a baculovirus expression vector [Pradhan 1999]; expression in Sf9 cells [Pradhan 2003, Zhang 2015]; DNMT1, overexpression of HA-tagged CXXC deletion DNMT1 mutant, expression of wild-type and deletion mutant enzymes in COS-7 cells and Escherichia coli, CXXC deleted DNMT1, mutant DNMT1DELTACXXC, is localized on replication foci [Pradhan 2008]; expressed in High Five insect cells [Saavedra 2009]; transcript levels of DNA methyltransferases DNMT1, DNMT3A and DNMT3B in CD4+ T cells from patients with systemic lupus erythematosus, phenotype, overview [Balada 2008]; DNMT1 and DNMT3a, expression analysis of the isozymes in salivary gland neoplasmata [Cavalieri Gomes 2009]
Purification in Homo sapiens: DNMT3B copurifies with several components of the condensin complex and KIF4A [Geiman 2004]; Hitrap SP-Sepharose column chromatography [Saavedra 2009]; Q-Sepharose column chromatography and Hitrap heparin column chromatography [Saavedra 2009]
Application in Homo sapiens: drug development (Dnmt inhibition is a promising strategy for the treatment of various developmental and proliferative diseases, particularly cancers) [Singh 2009]; biotechnology (using a truncated and highly active form of human DNMT1 and a designed hemimethylated DNA substrate, a robust, efficient, and economical fluorescence assay is developped suitable for in vitro high-throughput screening of DNMT1) [Ye 2010a]
pH Optimum in Homo sapiens: 7.8 assay at [Pradhan 2008]
Organism in Homo sapiens: isozymes DNMT1 and DNMT3a [Cavalieri Gomes 2009]

Enzyme: EC 2.1.1.37: DNA (cytosine-5-)-methyltransferase.
Names used in Homo sapiens: DNA methyltransferase 1 [Siedlecki 2003, Singh 2009]; Dnmt1 [Siedlecki 2003, Casillas 2003, Guo 2008, Pradhan 2008, Wang 2009, Kuck 2009, Singh 2009, Svedruzic 2008, Balada 2008, Cavalieri Gomes 2009, Ye 2010a, Zhang 2015]; hDNMT1 [Pradhan 2003]; DNA methyltransferase 3a [Yokochi 2004]; Dnmt3a [Yokochi 2004, Casillas 2003, Ooi 2008, Balada 2008, Cavalieri Gomes 2009, Ye 2010b]; 5-cytosine DNA methyltransferase [Fang 2003]; DNMT [Fang 2003, Saavedra 2009]; Dnmt2 [Hermann 2003]; DNMT3B [Casillas 2003, Geiman 2004, Kuck 2009, Ooi 2008, Balada 2008]; DNA methyltransferase [Geiman 2004, Saavedra 2009]; DNA (cytosine-5)-methyltransferase 1 [Guo 2008]; DNA cytosine-5 methyltransferase 1 [Pradhan 2008]; Dnmt1 (isoform) [Saavedra 2009]; DNMT3b2 (isoform) [Saavedra 2009]; DNMTB [Kuck 2009]; the enzyme belongs to the DNA methyltransferase, DNMT, enzyme family [Kuck 2009]; the enzyme belongs to the DNA methyltransferases, Dnmt, family of enzymes that methylates DNA at the C5 position of cytosine residues [Singh 2009]; cytosine carbon 5 DNA methyltransferase [Svedruzic 2008]; cytosine DNA methyltransferase [Svedruzic 2008]; DNA (cytosine-5) methyltransferase [Balada 2008]; DNA cytosine-5-methyltransferase 1 [Balada 2008]; DNA cytosine-5-methyltransferase 3A [Balada 2008]; DNA cytosine-5-methyltransferase 3B [Balada 2008]; DNA (cytosine-5-)-methyltransferase 3A [Ye 2010b]

References:
[Roy 1975] Roy, P.H.; Weissbach, A. DNA methylase from HeLa cell nuclei (1975), Nucleic Acids Res., 2, 1669-1684.
[Pfeifer 1985] Pfeifer, G.P.; Grunwald, S.; Palitti, F.; Kaul, S.; Boehm, T.L.J.; Hirth, H.P.; Drahovsky, D. Purification and characterization of mammalian DNA methyltransferases by use of monoclonal antibodies (1985), J. Biol. Chem., 260, 13787-13793.
[Pfeifer 1983] Pfeifer, G.P.; Grunwald, S.; Boehm, T.L.J.; Drahovsky, D. Isolation and characterization of DNA cytosine 5-methyltransferase from human placenta (1983), Biochim. Biophys. Acta, 740, 323-330.
[McIntosh 1985] McIntosh, L.P.; Zielinski, W.S.; Kalisch, B.W.; Pfeifer, G.P.; Sprinzl, M.; Drahovsky, D.; van de Sande, J.H.; Jovin, T.M. Synthesis and characterization of poly[d(G-z5C)]. B-Z transition and inhibition of DNA methylase (1985), Biochemistry, 24, 4806-4814.
[Laayoun 1995] Laayoun, A.; Smith, S.S. Methylation of slipped duplexes, snapbacks and cruciforms by human DNA(cytosine-5)methyltransferase (1995), Nucleic Acids Res., 23, 1584-1589.
[Pradhan 1999] Pradhan, S.; Bacolla, A.; Wells, R.D.; Roberts, R.J. Recombinant human DNA (cytosine-5) methyltransferase. I. Expression, purification, and comparison of DE Novo and maintenance methylation (1999), J. Biol. Chem., 274, 33002-33010.
[Bacolla 2001] Bacolla, A.; Pradhan, S.; Larson, J.E.; Roberts, R.J.; Wells, R.D. Recombinant human DNA (cytosine-5) methyltransferase: III. Allosteric control, reaction order, and influence of plasmid topology and triplet repeat length on methylation of the fragile X CGG*CCG sequence (2001), J. Biol. Chem., 276, 18605-18613.
[Siedlecki 2003] Siedlecki, P.; Boy, R.G.; Comagic, S.; Schirrmacher, R.; Wiessler, M.; Zielenkiewicz, P.; Suhai, S.; Lyko, F. Establishment and functional validation of a structural homology model for human DNA methyltransferase 1 (2003), Biochem. Biophys. Res. Commun., 306, 558-563.
[Robertson 2004] Robertson, A.K.; Geiman, T.M.; Sankpal, U.T.; Hager, G.L.; Robertson, K.D. Effects of chromatin structure on the enzymatic and DNA binding functions of DNA methyltransferases DNMT1 and Dnmt3a in vitro (2004), Biochem. Biophys. Res. Commun., 322, 110-118.
[Pradhan 2003] Pradhan, S.; Esteve, P.O. Allosteric activator domain of maintenance human DNA (cytosine-5) methyltransferase and its role in methylation spreading (2003), Biochemistry, 42, 5321-5332.
[Yokochi 2004] Yokochi, T.; Robertson, K.D. Dimethyl sulfoxide stimulates the catalytic activity of de novo DNA methyltransferase 3a (Dnmt3a) in vitro (2004), Bioorg. Chem., 32, 234-243.
[Fang 2003] Fang, M.Z.; Wang, Y.; Ai, N.; Hou, Z.; Sun, Y.; Lu, H.; Welsh, W.; Yang, C.S. Tea polyphenol (-)-epigallocatechin-3-gallate inhibits DNA methyltransferase and reactivates methylation-silenced genes in cancer cell lines (2003), Cancer Res., 63, 7563-7570.
[Hermann 2003] Hermann, A.; Schmitt, S.; Jeltsch, A. The human Dnmt2 has residual DNA-(cytosine-C5) methyltransferase activity (2003), J. Biol. Chem., 278, 31717-31721.
[Casillas 2003] Casillas, M.A.; Lopatina, N.; Andrews, L.G.; Tollefsbol, T.O. Transcriptional control of the DNA methyltransferases is altered in aging and neoplastically-transformed human fibroblasts (2003), Mol. Cell. Biochem., 252, 33-43.
[Geiman 2004] Geiman, T.M.; Sankpal, U.T.; Robertson, A.K.; Chen, Y.; Mazumdar, M.; Heale, J.T.; Schmiesing, J.A.; Kim, W.; Yokomori, K.; Zhao, Y.; Robertson, K.D. Isolation and characterization of a novel DNA methyltransferase complex linking DNMT3B with components of the mitotic chromosome condensation machinery (2004), Nucleic Acids Res., 32, 2716-2729.
[Hodge 2008] Hodge, D.R.; Cho, E.; Copeland, T.D.; Guszczynski, T.; Yang, E.; Seth, A.K.; Farrar, W.L. IL-6 enhances the nuclear translocation of DNA cytosine-5-methyltransferase 1 (DNMT1) via phosphorylation of the nuclear localization sequence by the AKT kinase (2008), Cancer Genomics Proteomics, 4, 387-398.
[Guo 2008] Guo, Z.; Tsai, M.H.; Shiao, Y.H.; Chen, L.H.; Wei, M.L.; Lv, X.; Gius, D.; Little, J.B.; Mitchell, J.B.; Chuang, E.Y. DNA (cytosine-5)-methyltransferase 1 as a mediator of mutant p53-determined p16(ink4A) down-regulation (2008), J. Biomed. Sci., 15, 163-168.
[Pradhan 2008] Pradhan, M.; Esteve, P.O.; Chin, H.G.; Samaranayke, M.; Kim, G.D.; Pradhan, S. CXXC domain of human DNMT1 is essential for enzymatic activity (2008), Biochemistry, 47, 10000-10009.
[Wang 2009] Wang, H.; Wang, Y. 6-Thioguanine perturbs cytosine methylation at the CpG dinucleotide site by DNA methyltransferases in vitro and acts as a DNA demethylating agent in vivo (2009), Biochemistry, 48, 2290-2299.
[Saavedra 2009] Saavedra, O.M.; Isakovic, L.; Llewellyn, D.B.; Zhan, L.; Bernstein, N.; Claridge, S.; Raeppel, F.; Vaisburg, A.; Elowe, N.; Petschner, A.J.; Rahil, J.; Beaulieu, N.; MacLeod, A.R.; Delorme, D.; Besterman, J.M.; Wahhab, A. SAR around (L)-S-adenosyl-L-homocysteine, an inhibitor of human DNA methyltransferase (DNMT) enzymes (2009), Bioorg. Med. Chem. Lett., 19, 2747-2751.
[Kuck 2009] Kuck, D.; Singh, N.; Lyko, F.; Medina-Franco, J.L. Novel and selective DNA methyltransferase inhibitors: docking-based virtual screening and experimental evaluation (2009), Bioorg. Med. Chem., 18, 822-829.
[Ooi 2008] Ooi, S.K.; Bestor, T.H. The colorful history of active DNA demethylation (2008), Cell, 133, 1145-1148.
[Singh 2009] Singh, N.; Duenas-Gonzalez, A.; Lyko, F.; Medina-Franco, J.L. Molecular modeling and molecular dynamics studies of hydralazine with human DNA methyltransferase 1 (2009), ChemMedChem, 4, 792-799.
[Svedruzic 2008] Svedruzic, Z.M. Mammalian cytosine DNA methyltransferase Dnmt1: enzymatic mechanism, novel mechanism-based inhibitors, and RNA-directed DNA methylation (2008), Curr. Med. Chem., 15, 92-106.
[Balada 2008] Balada, E.; Ordi-Ros, J.; Serrano-Acedo, S.; Martinez-Lostao, L.; Rosa-Leyva, M.; Vilardell-Tarres, M. Transcript levels of DNA methyltransferases DNMT1, DNMT3A and DNMT3B in CD4+ T cells from patients with systemic lupus erythematosus (2008), Immunology, 124, 339-347.
[Cavalieri Gomes 2009] Cavalieri Gomes, C.; da Silveira e Oliveira, C.; Santos Pimenta, L.G.; De Marco, L.; Santiago Gomez, R. Immunolocalization of DNMT1 and DNMT3a in salivary gland neoplasms (2009), Pathobiology, 76, 136-140.
[Ye 2010a] Ye, Y.; Stivers, J.T. Fluorescence-based high-throughput assay for human DNA (cytosine-5)-methyltransferase 1 (2010), Anal. Biochem., 401, 168-172.
[Ye 2010b] Ye, F.; Xu, X.C. Benzo[a]pyrene diol epoxide suppresses retinoic acid receptor-beta2 expression by recruiting DNA (cytosine-5-)-methyltransferase 3A (2010), Mol. Cancer, 9, 93.
[Zhang 2015] Zhang, G.; Esteve, P.; Chin, H.; Terragni, J.; Dai, N.; Correa, I.J.; Pradhan, S. Small RNA-mediated DNA (cytosine-5) methyltransferase 1 inhibition leads to aberrant DNA methylation (2015), Nucleic Acids Res., 43, 6112-6124 .